A KEGG ortholog group

Name of this ortholog: small nucleolar RNA SNORD38
KEGG ortholog K14887
Symbol: SNORD38, U38, SNR61

Genes in model organisms:
- Homo sapiens (human): SNORD38D, SNORD38C, 124903257, SNORD38A, SNORD38B
- Mus musculus (house mouse): Snord38a, Gm22980
- Drosophila melanogaster (fruit fly): Dmel_CR32905
- Saccharomyces cerevisiae (budding yeast): SNR61
- Rattus norvegicus (rat): Snord38b, Snord38a
